MNXR116070: mycocerosate synthase

Reaction: 4 (S)-methylmalonyl-CoA + 12 H(+) + 8 NADPH + a long-chain acyl-[(phenol)carboxyphthiodiolenone synthase] = 4 CO2 + a tetramethylated mycocerosyl-[mycocerosic acid synthase] + 8 NADP(+) + 4 CoA + 4 H2O
Mass and charge balanced.
Compounds:
- (S)-methylmalonyl-CoA (MNXM1107904; chebi:57327), C25H35N7O19P3S, charge -5, SMILES C[C@@H](C(=O)[O-])C(=O)SCCNC(=O)CCNC(=O)[C@H](O)C(C)(C)COP(=O)([O-])OP(=O)([O-])OC[C@H]1O[C@@H](N2C=NC3=C2N=CN=C3N)[C@H](O)[C@@H]1OP(=O)([O-])[O-]
- H(+) (MNXM1; mnx:PROTON), H, charge 1, SMILES [H+]
- NADPH (MNXM738702; chebi:57783), C21H26N7O17P3, charge -4, SMILES NC(=O)C1=CN([C@@H]2O[C@H](COP(=O)([O-])OP(=O)([O-])OC[C@H]3O[C@@H](N4C=NC5=C4N=CN=C5N)[C@H](OP(=O)([O-])[O-])[C@@H]3O)[C@@H](O)[C@H]2O)C=CC1
- a long-chain acyl-[(phenol)carboxyphthiodiolenone synthase] (MNXM743916; metacycM:Long-Chain-acyl-PpsAE), C27H48N3O9PS*3, charge -1, SMILES [*]CCCCCCCCCCCCC(=O)SCCNC(=O)CCNC(=O)[C@H](O)C(C)(C)COP(=O)([O-])OC[C@H](N[*])C([*])=O
- CO2 (MNXM13; chebi:16526), CO2, charge 0, SMILES O=C=O
- a tetramethylated mycocerosyl-[mycocerosic acid synthase] (MNXM166830; metacycM:Tetramethylated-mycocerosyl-MAS), C39H72N3O9PS*3, charge -1, SMILES [*]CCCCCCCCCCCCC[C@@H](C)C[C@@H](C)C[C@@H](C)C[C@@H](C)C(=O)SCCNC(=O)CCNC(=O)[C@H](O)C(C)(C)COP(=O)([O-])OC[C@H](N[*])C([*])=O
- NADP(+) (MNXM5; chebi:58349), C21H25N7O17P3, charge -3, SMILES NC(=O)C1=CC=C[N+]([C@@H]2O[C@H](COP(=O)([O-])OP(=O)([O-])OC[C@H]3O[C@@H](N4C=NC5=C4N=CN=C5N)[C@H](OP(=O)([O-])[O-])[C@@H]3O)[C@@H](O)[C@H]2O)=C1
- CoA (MNXM727276; chebi:57287), C21H32N7O16P3S, charge -4, SMILES CC(C)(COP(=O)([O-])OP(=O)([O-])OC[C@H]1O[C@@H](N2C=NC3=C2N=CN=C3N)[C@H](O)[C@@H]1OP(=O)([O-])[O-])[C@@H](O)C(=O)NCCC(=O)NCCS
- H2O (WATER; mnx:WATER), H2O, charge 0, SMILES [H]O[H]
EC numbers: 2.3.1.111 (mycocerosate synthase)

The same reaction in each source database:
- MetaCyc MYCOCEROSATE-SYNTHASE-RXN: a long-chain fatty acyl-[mycocerosic acid synthase] + 4 (S)-methylmalonyl-CoA + 8 NADPH + 12 H+ => a tetramethylated mycocerosyl-[mycocerosic acid synthase] + 4 coenzyme A + 4 CO2 + 8 NADP+ + 4 H2O
